Choline/ethanolamine kinase (Choline kinase alpha, CHKA, UniProt F1MI39)

Organism: not recorded

Reactions catalysed
Ethanolamine + Adenosine triphosphate => O-Phosphoethanolamine + Adenosine diphosphate + Hydrogen Ion
Choline + Adenosine triphosphate => Phosphorylcholine + Adenosine diphosphate